Regulator: IAPP (islet amyloid polypeptide)
Species: Homo sapiens
Database: CollecTRI2
Regulator class: other regulator or complex
Content: signed links from curated resources and from text mining of abstracts (ExTRI2); counts in brackets are statements of an increase or a decrease

Activated targets (1):
- FOS (Fos proto-oncogene, AP-1 transcription factor subunit): GOA; PMID 22500019
